arachidonate biosynthesis II (bacteria)

1 reaction in ModelSEED biochemistry, ordered through shared intermediates.

1. unnamed reaction (rxn40743): 14 NADPH + Acetyl-CoA + 22 H+ + 9 Malonyl-CoA => 8 H2O + 14 NADP + 10 CoA + 9 CO2 + Arachidonate

Classes: Arachidonate Biosynthesis; Polyunsaturated Fatty Acid Biosynthesis; Unsaturated Fatty Acid Biosynthesis; Fatty Acid Biosynthesis; Fatty Acid and Lipid Biosynthesis